ModelSEED biochemistry: EC 3.4.17

33 reactions.

H2O + S-Substituted-Glutathione <=> Glycine + S-Substituted-Glutamyl-Cysteine
  RXN-12532.c, rxn22976; EC 3.4.17.-, 3.4.17.b; MetaCyc RXN-12532
H2O <=> L-2-AMINO-ACID
  pancreatic carboxypeptidase A, rxn19255; EC 3.4.17.1; MetaCyc CARBOXYPEPTIDASE-A-RXN; also called carboxypeptidase A; carboxypolypeptidase; tissue carboxypeptidase A; not balanced as written (MI:C:2/H:2/N:1/O:1/R:1)
H2O + Carboxypeptidase-A-Substrates <=> L-Amino-Acids + Peptides-holder
  unnamed reaction, rxn47741; EC 3.4.17.1; MetaCyc CARBOXYPEPTIDASE-A-RXN
H2O + Protein-Amino-Acids <=> Basic-Amino-Acids + Peptides
  bradykinin-decomposing enzyme, rxn20061; EC 3.4.17.3; MetaCyc LYSINEARGININE-CARBOXYPEPTIDASE-RXN; also called CPN; CPase N; anaphylatoxin inactivator; arginine carboxypeptidase; not balanced as written (MI:H:-1/R:-1|CI:-1)
H2O + Proteins-Basic-C-terminal-Amino-Acids <=> Basic-Amino-Acids + Peptides-holder
  unnamed reaction, rxn45688; EC 3.4.17.3; MetaCyc LYSINEARGININE-CARBOXYPEPTIDASE-RXN
H2O + Peptide-C-terminal-Glycines <=> Glycine + Peptides
  peptidase alpha, rxn19847; EC 3.4.17.4; MetaCyc GLY-X-CARBOXYPEPTIDASE-RXN; also called Gly-X carboxypeptidase; Gly-Xaa carboxypeptidase; carboxypeptidase S; carboxypeptidase a; not balanced as written (MI:H:-1/O:-1)
H2O + Peptide-with-penultimate-Glycine <=> alpha-Amino acid + Peptide-with-C-terminal-Glycine
  unnamed reaction, rxn43306; EC 3.4.17.4; MetaCyc GLY-X-CARBOXYPEPTIDASE-RXN
H2O + Prot-Alanines <=> L-Alanine + Peptides
  N-benzoyl-L-alanine-amidohydrolase, rxn19083; EC 3.4.17.6; MetaCyc ALANINE-CARBOXYPEPTIDASE-RXN; also called alanine carboxypeptidase; not balanced as written (MI:H:-1/R:-1|CI:-1)
H2O + Peptide-with-C-terminal-L-alanine <=> L-Alanine + Peptides-holder
  unnamed reaction, rxn44784; EC 3.4.17.6; MetaCyc ALANINE-CARBOXYPEPTIDASE-RXN
H2O + UDP-N-acetylmuramoyl-L-alanyl-D-glutamyl-L-lysyl-D-alanyl-D-alanine <=> D-Alanine + UDP-N-acetylmuramoyl-L-alanyl-D-glutamyl-L-lysyl-D-alanine
  UDP-N-acetylmuramoyl-L-alanyl-gamma-D-glutamyl-L-lysyl-D-alanyl-D-alanine carboxypeptidase, rxn06744; EC 3.4.17.8; KEGG R04611
H2O + UDP-N-acetylmuramoyl-L-alanyl-D-glutamyl-6-carboxy-L-lysyl-D-alanyl- D-alanine <=> D-Alanine + UDP-N-acetylmuramoyl-L-Ala-D-gamma-Glu-6-carboxy-L-Lys-D-Ala
  UDP-N-acetylmuramoyl-L-alanyl-D-glutamyl-6-carboxy-L-lysyl-D-alanyl-D-alanine carboxypeptidase, rxn14135; EC 3.4.17.8; KEGG R08850; MetaCyc 3.4.17.8-RXN; also called D-alanine carboxypeptidase; D-alanine carboxypeptidase I; D-alanine-D-alanine-carboxypeptidase; D-alanyl-D-alanine carboxypeptidase
H2O + UDP-N-acetylmuramoyl-L-Ala-D-gamma-Glu-6-carboxy-L-Lys-(D-Ala)2 <=> D-Alanine + UDP-N-acetylmuramoyl-L-Ala-D-gamma-Glu-6-carboxy-L-Lys-D-Ala
  UDP-N-acetylmuramoyl-L-alanyl-D-glutamyl-6-carboxy-L-lysyl-D-alanyl-D-alanine carboxypeptidase, rxn39923; EC 3.4.17.8; dG'0 -2.1 +/- 0.7 kcal/mol (eQuilibrator); KEGG R08850; MetaCyc 3.4.17.8-RXN
H2O + Folate => Pteroic acid + Glutamates
  glutamyl carboxypeptidase, rxn18064; EC 3.4.17.11; MetaCyc 3.4.17.11-RXN; also called N-pteroyl-L-glutamate hydrolase; carboxypeptidase G; carboxypeptidase G1; carboxypeptidase G2
H2O + Folate => L-Glutamate + Pteroic acid
  glutamyl carboxypeptidase, rxn35677; EC 3.4.17.11; MetaCyc 3.4.17.11-RXN; also called N-pteroyl-L-glutamate hydrolase; carboxypeptidase G; carboxypeptidase G1; carboxypeptidase G2
H2O <=> Alpha-Amino-Acids
  carboxypeptidase M, rxn18065; EC 3.4.17.12; MetaCyc 3.4.17.12-RXN; also called CPM; not balanced as written (MI:C:2/H:2/N:1/O:1/R:1)
H2O + two disacharide linked murein units, pentapeptide crosslinked tetrapeptide (A2pm->D-ala) (middle of chain) <=> Ala-Ala + two disacharide linked murein units, tripeptide crosslinked tetrapeptide (A2pm->D-ala) (middle of chain)
  murein L,D-carboxypeptidase (murein5px4p) (periplasm), rxn08926; EC 3.4.17.13; BiGG MLDCP1App; also called murein L,D-carboxypeptidase (murein5px4p); not balanced as written (MI:O:2/R:4)
H2O + two linked disacharide tetrapeptide murein units (uncrosslinked, middle of chain) <=> D-Alanine + two linked disacharide tetrapeptide and tripeptide murein units (uncrosslinked, middle of chain)
  murein L,D-carboxypeptidase (murein4p4p) (periplasm), rxn08927; EC 3.4.17.13; dG'0 -2.1 +/- 0.7 kcal/mol (eQuilibrator); BiGG MLDCP1Bpp; also called murein L,D-carboxypeptidase (murein4p4p)
H2O + two linked disacharide pentapeptide murein units (uncrosslinked, middle of chain) <=> Ala-Ala + two linked disacharide pentapeptide and tripeptide murein units (uncrosslinked, middle of chain)
  murein L,D-carboxypeptidase (murein5p5p) (periplasm), rxn08928; EC 3.4.17.13; dG'0 -1.2 +/- 0.5 kcal/mol (eQuilibrator); BiGG MLDCP2App; also called murein L,D-carboxypeptidase (murein5p5p)
H2O + two linked disacharide tetrapeptide and tripeptide murein units (uncrosslinked, middle of chain) <=> D-Alanine + two linked disacharide tripeptide murein units (uncrosslinked, middle of chain)
  murein L,D-carboxypeptidase (murein4p3p) (periplasm), rxn08929; EC 3.4.17.13; dG'0 -2.1 +/- 0.7 kcal/mol (eQuilibrator); BiGG MLDCP2Bpp; also called murein L,D-carboxypeptidase (murein4p3p)
H2O + two disacharide linked murein units, pentapeptide corsslinked tripeptide (A2pm->A2pm) (middle of chain) <=> Ala-Ala + two disacharide linked murein units, tripeptide crosslinked tripeptide (A2pm->A2pm) (middle of chain)
  murein L,D-carboxypeptidase (murein5px3p) (periplasm), rxn08930; EC 3.4.17.13; BiGG MLDCP3App; also called murein L,D-carboxypeptidase (murein5px3p)
H2O + N-Acetyl-D-glucosaminyl-N-acetylmuramoyl-L-Ala-D-glutamyl-6-carboxy- L-lysyl-D-alanine <=> D-Alanine + N-Acetyl-D-glucosaminyl-N-acetylmuramoyl-L-Ala-D-glutamyl-6-carboxy- L-lysine
  muramoyltetrapeptide carboxypeptidase, rxn18066; EC 3.4.17.13; dG'0 -2.1 +/- 0.7 kcal/mol (eQuilibrator); MetaCyc 3.4.17.13-RXN; also called L-lysyl-D-alanine carboxypeptidase; LD-carboxypeptidase; carboxypeptidase II; carboxypeptidase IIW
H2O + L-Ala-gamma-D-Glu-DAP-D-Ala <=> D-Alanine + L-Ala-gamma-D-Glu-Dap
  muramoyltetrapeptide carboxypeptidase, rxn26150; EC 3.4.17.13; dG'0 -2.1 +/- 0.7 kcal/mol (eQuilibrator); MetaCyc RXN0-5227; also called L-lysyl-D-alanine carboxypeptidase; LD-carboxypeptidase; carboxypeptidase II; carboxypeptidase IIW
H2O + UDPMurAc(oyl-L-Ala-D-gamma-Glu-L-Lys-D-Ala-D-Ala) <=> D-Alanine + UDP-Mur2Ac(oyl-L-Ala-g-D-Glu-L-Lys-D-Ala)
  DD-carboxypeptidase, rxn18067; EC 3.4.17.14; dG'0 -2.1 +/- 0.7 kcal/mol (eQuilibrator); MetaCyc 3.4.17.14-RXN; also called D-alanyl-D-alanine-cleaving carboxypeptidase; DD-carboxypeptidase-transpeptidase; G enzyme; Zn2+ G peptidase, D-alanyl-D-alanine hydrolase
H2O <=> Aromatic-Amino-Acids
  CPA2, rxn18068; EC 3.4.17.15; MetaCyc 3.4.17.15-RXN; also called carboxypeptidase A2; not balanced as written (MI:C:2/H:2/N:1/O:1/R:1)
H2O + Carboxypeptidase-A2-Substrates <=> Aromatic-Amino-Acids + Peptides-holder
  unnamed reaction, rxn47420; EC 3.4.17.15; MetaCyc 3.4.17.15-RXN
H2O + Protein-Amino-Acids <=> L-2-AMINO-ACID + Peptides
  membrane Pro-X carboxypeptidase, rxn18069; EC 3.4.17.16; MetaCyc 3.4.17.16-RXN; also called Pro-X carboxypeptidase; Pro-Xaa carboxypeptidase; carboxypeptidase P; microsomal carboxypeptidase; not balanced as written (MI:H:-1/R:-1|CI:-1)
H2O + Membrane-PX-Carboxypeptidase-Substrates <=> Amino-Acids-20 + Protein-With-C-Terminal-Pro
  unnamed reaction, rxn43735; EC 3.4.17.16; MetaCyc 3.4.17.16-RXN
H2O + Tyrosinated-Tubulins <=> L-Tyrosine + Tubulins
  TTCPase, rxn18070; EC 3.4.17.17; MetaCyc 3.4.17.17-RXN; also called brain I carboxypeptidase; carboxypeptidase-tubulin; soluble carboxypeptidase; tubulin carboxypeptidase; not balanced as written (MI:C:-5/H:-6/N:-1/O:-3|CI:1)
H2O + Carboxypeptidase-T-Substrates <=> Amino-Acids-20 + Peptides-holder
  unnamed reaction, rxn44452; EC 3.4.17.18; MetaCyc 3.4.17.18-RXN
H2O + Carboxypeptidase-Taq-Substrates <=> Amino-Acids-20 + Peptides-holder
  unnamed reaction, rxn43222; EC 3.4.17.19; MetaCyc 3.4.17.19-RXN
H2O + NAAG <=> L-Glutamate + N-Acetyl-L-aspartate
  unnamed reaction, rxn40429; EC 3.4.17.21; dG'0 -2.7 +/- 0.7 kcal/mol (eQuilibrator); KEGG R10687
H2O + Tubulins <=> L-Glutamate + Peptides-holder
  unnamed reaction, rxn42492; EC 3.4.17.21; MetaCyc 3.4.17.21-RXN
H2O + Angiotonin <=> L-Phenylalanine + Angiotensin (1-7)
  R09535, rxn16377; EC 3.4.17.23; KEGG R09535; MetaCyc RXN-11112; Rhea 26554, 26555, 26556, 26557; also called ACE-2; ACE2; Tmem27; angiotensin converting enzyme 2